STM_v1_0: Glycine and Serine Metabolism
Organism: Salmonella enterica subsp. enterica serovar Typhimurium str. LT2
14 reactions and 15 genes.

reaction | equation | compartment | EC | gene rule | PMID
D-serine dehydrogenase | NADP+ + D-Serine ⇌ 2-Aminomalonate semialdehyde + H+ + NADPH | cytosol | - | ydfG | -
L-serine dehydrogenase | NADP+ + L-Serine ⇌ 2-Aminomalonate semialdehyde + H+ + NADPH | cytosol | 1.1.1.276 | ydfG | -
Glycerate kinase | ATP + (R)-Glycerate → D-Glycerate 2-phosphate + ADP + H+ | cytosol | 2.7.1.31, 2.7.1.165 | garK | -
N-methyltryptophan oxidase | N-Methyltryptophan + H2O + O2 → Formaldehyde + Hydrogen peroxide + L-Tryptophan | cytosol | 1.5.3.2 | solA | -
Phosphoglycerate dehydrogenase | 3-Phospho-D-glycerate + NAD+ → 3-Phosphohydroxypyruvate + H+ + NADH | cytosol | 1.1.1.95 | serA | -
Phosphoserine transaminase | 3-Phosphohydroxypyruvate + L-Glutamate → 2-Oxoglutarate + O-Phospho-L-serine | cytosol | 2.6.1.52 | serC | -
Phosphoserine phosphatase (L-serine) | H2O + O-Phospho-L-serine → Phosphate + L-Serine | cytosol | 3.1.3.3 | serB | -
Glycine hydroxymethyltransferase, reversible | L-Serine + 5,6,7,8-Tetrahydrofolate ⇌ Glycine + H2O + 5,10-Methylenetetrahydrofolate | cytosol | 2.1.2.1 | glyA | -
Glycine C-acetyltransferase | Acetyl-CoA + Glycine ⇌ L-2-Amino-3-oxobutanoate + CoA | cytosol | 2.3.1.29, 2.3.1.37 | kbl | -
L-serine deaminase | L-Serine → Ammonium + Pyruvate | cytosol | 4.3.1.15, 4.3.1.19, 4.3.1.17 | tdcG or sdaA or sdaB or STM2196 | -
Phospho-L-serine phosphatase (periplasmic) | H2O + O-Phospho-L-serine → Phosphate + L-Serine | periplasm | 3.1.3.3 | aphA | -
D-serine deaminase | D-Serine → Ammonium + Pyruvate | cytosol | 4.3.1.18 | dsdA | -
L-threonine dehydrogenase | NAD+ + L-Threonine → L-2-Amino-3-oxobutanoate + H+ + NADH | cytosol | 1.1.1.103 | tdh | -
Sarcosine oxidase | H2O + O2 + Sarcosine → Formaldehyde + Glycine + Hydrogen peroxide | cytosol | 1.5.3.1 | solA | - Closed in the default model.

Genes: ydfG, glyA, kbl, garK, solA, serA, serC, serB, aphA, dsdA, tdh, tdcG, sdaA, sdaB, STM2196